# Gadoteric acid Metabolism (PW128539)

Organism: Homo sapiens
Category: Metabolic

## Summary
Gadoteric acid is a diagnostic contrast agent used with magnetic resonance imaging to provide contrast enhancement for intracranial and spinal lesions with abnormal blood brain barrier or abnormal vascularity, and for whole body imaging.. Gadoteric acid is indicated for intravenous use with magnetic resonance imaging (MRI) in brain (intracranial), spine and associated tissues in adult and pediatric patients (2 years of age and older) to detect and visualize areas with disruption of the blood brain barrier (BBB) and/or abnormal vascularity. Gadoterate is a paramagnetic molecule that develops a magnetic moment when placed in a magnetic field. The magnetic moment enhances the relaxation rates of water protons in its vicinity, leading to an increase in signal intensity (brightness) of tissues. When placed in a magnetic field, gadoterate shortens the T1 and T2 relaxation times in target tissues.

## Proteins
Solute carrier organic anion transporter family member 1B1 (SLCO1B1, Q9Y6L6)

## Compounds and other labels in the diagram
Gadolinium; Liver

## References
PMID 29126136